Peptidoglycan biosynthesis in Dinoroseobacter shibae (strain DSM 16493 / NCIMB 14021 / DFL 12)

Class: Cell wall biogenesis

Member: D-alanine--D-alanine ligase, gene ddl (Dshi_2419), UniProt A8LS60, EC 6.3.2.4
  2 D-alanine + ATP = D-alanyl-D-alanine + ADP + phosphate + H(+) [RHEA:11224]
  Cofactors: Mg(2+), Mn(2+)
  Location: Cytoplasm
  Function: Cell wall formation.
  Evidence for the pathway: by sequence model
Member: Phospho-N-acetylmuramoyl-pentapeptide-transferase, gene mraY (Dshi_2469), UniProt A8LSB0, EC 2.7.8.13
  UDP-N-acetyl-alpha-D-muramoyl-L-alanyl-gamma-D-glutamyl-meso-2,6-diaminopimeloyl-D-alanyl-D-alanine + di-trans,octa-cis-undecaprenyl phosphate = di-trans,octa-cis-undecaprenyl diphospho-N-acetyl-alpha-D-muramoyl-L-alanyl-D-glutamyl-meso-2,6-diaminopimeloyl-D-alanyl-D-alanine + UMP [RHEA:28386]
  Cofactors: Mg(2+)
  Location: Cell inner membrane; Multi-pass membrane protein
  Evidence for the pathway: by sequence model
Member: UDP-N-acetylglucosamine 1-carboxyvinyltransferase, gene murA (Dshi_0977), UniProt A8LS12, EC 2.5.1.7
  phosphoenolpyruvate + UDP-N-acetyl-alpha-D-glucosamine = UDP-N-acetyl-3-O-(1-carboxyvinyl)-alpha-D-glucosamine + phosphate [RHEA:18681]
  Location: Cytoplasm
  Evidence for the pathway: by sequence model
Member: UDP-N-acetylenolpyruvoylglucosamine reductase, gene murB (Dshi_2420), UniProt A8LS61, EC 1.3.1.98
  UDP-N-acetyl-alpha-D-muramate + NADP(+) = UDP-N-acetyl-3-O-(1-carboxyvinyl)-alpha-D-glucosamine + NADPH + H(+) [RHEA:12248]
  Cofactors: FAD
  Location: Cytoplasm
  Evidence for the pathway: by sequence model
Member: UDP-N-acetylmuramate--L-alanine ligase, gene murC (Dshi_2422), UniProt A8LS63, EC 6.3.2.8
  UDP-N-acetyl-alpha-D-muramate + L-alanine + ATP = UDP-N-acetyl-alpha-D-muramoyl-L-alanine + ADP + phosphate + H(+) [RHEA:23372]
  Location: Cytoplasm
  Function: Cell wall formation.
  Evidence for the pathway: by sequence model
Member: UDP-N-acetylmuramoylalanine--D-glutamate ligase, gene murD (Dshi_2451), UniProt A8LS92, EC 6.3.2.9
  UDP-N-acetyl-alpha-D-muramoyl-L-alanine + D-glutamate + ATP = UDP-N-acetyl-alpha-D-muramoyl-L-alanyl-D-glutamate + ADP + phosphate + H(+) [RHEA:16429]
  Location: Cytoplasm
  Evidence for the pathway: by sequence model
Member: Glutamate racemase, gene murI (Dshi_1760), UniProt A8LMF7, EC 5.1.1.3
  L-glutamate = D-glutamate [RHEA:12813]
  Function: Provides the (R)-glutamate required for cell wall biosynthesis.
  Evidence for the pathway: by sequence model
